Linking processing of clustered DNA damage and immune response
Complex DNA Damage: A Route to Radiation-Induced Genomic Instability and Carcinogenesis. Ifigeneia V. Mavragani, et al. Cancers (Basel). 2017 Jul;9(7):91. PMC5532627, F2

Linking processing of clustered DNA damage and immune response. I. The challenge of repairing a clustered damaged DNA site: a task for real survivors. Upon the induction of clustered DNA damage consisting for example of one double strand break (DSB) and two oxidative DNA lesions like a damaged base (shown here with an asterisk) and an apurinic/apyrimidinic (AP) site, two at least DNA repair pathways and several DNA repair proteins will arrive at the same chromosome region. For the base damage, the primary pathway is the base excision repair (BER) while for the DSB, here we consider for simplicity only the non-homologous end joining (NHEJ). In all cases, the most basic proteins and enzymes are also described in the main text. Last but not least, as shown by advanced fluorescence microscopy and foci colocalization, each DSB is expected to be rapidly accompanied by the phosphorylation of thousands of H2AX histone protein molecules called γH2AX. The MRN complex functions rather as a sensor of DNA ends and activates ATM kinase. The ATM phosphorylates substrates such as Chk2, p53, and the H2AX in flanking chromosomal regions. II. Linkage to immune response. Processing of clustered DNA damage and especially of unrepaired orpersistent is expected to lead to senescence or cell death i.e., apoptosis, necrosis (accidental, non-programmed), and necroptosis (programmed). All these processes can trigger the extracellular release of diverse signatures of ‘Danger’ signals or Damage-Associated Molecular Patterns (DAMPs: ATP, short DNAs/RNAs, ROS, heat shock proteins (HSPs), high-mobility group box 1 (HMGB)-1, S100 proteins and others) []. DAMPs activate different pattern recognition receptors (PRPs) including for example Toll-like receptors (TLRs) and inflammasomes, a process that leads usually to inflammation and immune-related pathologies. Interestingly, recent evidence as explained in the main text, suggests a direct interactions between different PRPs and DNA repair proteins involved in DSB repair and others (Dashed arrow connecting DSB to PRPs). Cellular damage or death can also lead to the release of several cytokines and chemokines that can regulate immune responses. Activation of PRPs usually results in nuclear factor-κB (NF-κB)-mediated release of various proinflammatory cytokines like IL-6, IL-8 and others. The activation of antigen-presenting cells (APCs) like dendritic cells, macrophages will induce primarily the innate immune response (activation of T-cells) and most rarely by B-cells, the adaptive immune response. In all cases, the constituent and constant triggering of the immune system is expected to generate a variety of systemic effects on the organism and possibly pathophysiology, close to the damaged cells often called as “bystander” effects or distant. Overall, for the final assessment of radiation effects and the return to the physiological state, the role of immune response and the systemic nature of radiation is of enormous importance.

Candidate Homo sapiens genes, from OCR of the figure and alias matching: APCS, ATM, FEN1, XRCC4, CCL2
